Caption: Schematic of the mevalonate pathway, showing the sites of action of statins and other inhibitors. Statins inhibit the conversion of 3‐hydroxy‐3‐methylglutaryl‐CoA (HMG‐CoA) to mevalonate and thus inhibit the downstream synthesis of not only cholesterol, but also isoprenoid intermediates, such as farnesyl pyrophosphate (FPP) and geranylgeranyl pyrophosphate (GGPP), which regulate posttranslational modifications of the small GTPase Ras and Rho families. Zaragozic acid A (ZAA), farnesyl transferase inhibitor FTI‐277, and geranylgeranyl transferase inhibitor GGTI‐298 block the synthesis pathways that split off from FPP in the mevalonate pathway. HA1077 blocks the pathway of Rho kinase (ROCK).
Paper: Statins can suppress DC‐mediated Th2 responses through the repression of OX40‐ligand and CCL17 expression. Noriko Inagaki‐Katashiba, et al. Eur J Immunol. 2019 Nov;49(11):2051-2062. PMC6899642, F3
Pathway figure: Schematic of the mevalonate pathway, showing the sites of action of statins and other inhibitors
